MNXR110628: R06903

Reaction: 2 H(+) (MNXM1) + 2-methylnaphthalene (MNXM5477) + fumarate (MNXM737340) = Naphthyl-2-methyl-succinic acid (MNXM6742)
Mass and charge balanced.
EC numbers: 4.1.99.-

The same reaction in each source database:
- KEGG R06903: 2-Methylnaphthalene + Fumarate <=> 2-Naphtylmethylsuccinic acid
- ModelSEED rxn04712 (R06903): Fumarate + 2-Methylnaphthalene = Naphthyl-2-methyl-succinic acid
- ModelSEED rxn32205 (rxn912_v): Fumarate + 2-Methylnaphthalene = Naphthyl-2-methyl-succinic acid
